morroniside
Mus musculus, Comparative Toxicogenomics Database, MeSH C488401

Morroniside affects the expression of protein:
- Bax, Ccl2, Cyba, Hmox1, Icam1, Nfe2l2, Nos2, Nox4, Ptgs2, Rela (PMID 21963495)
- Runx2, Spp1 (PMID 35848187)
- Srebf1, Srebf2 (PMID 20487222)

Morroniside results in increased expression of mRNA:
- Adora2a, Bmp2, Ccnd1, Cdkn1a, Pcna (PMID 35848187)
- Arg1, Il10, Il4, Mrc1 (PMID 34867417)
- Alpl, Runx2, Sp7 (PMID 34638983)
- Bcl2 (PMID 20966881)

Morroniside results in decreased expression of mRNA:
- Acp5, Ctsk, Mmp9, Nfatc1 (PMID 34638983)
- Casp3, Casp9, Tnfsf11 (PMID 20966881)

Morroniside results in increased expression of protein:
- Atg13, Becn1 (PMID 35957534)
- Il10 (PMID 34867417)

Morroniside affects the expression of:
- Casp1, Mmp13, Nlrp3 (PMID 33022338)

Morroniside results in decreased expression of protein:
- Nos2, Ptgs2, Rela (PMID 20487222)

Morroniside binds to protein:
- Gata3 (PMID 35679793)

Morroniside results in increased activity of protein:
- Mtor (PMID 35957534)

Interactions in context:
- morroniside inhibits the reaction [A mutant form results in increased expression of FAS protein] (PMID 37769864)
- morroniside inhibits the reaction [A mutant form results in increased expression of SCD1 protein] (PMID 37769864)
- morroniside inhibits the reaction [A mutant form results in increased expression of SREBF1 protein] (PMID 37769864)
- morroniside inhibits the reaction [A mutant form results in increased expression of TNF protein] (PMID 37769864)
- morroniside inhibits the reaction [A mutant form results in increased phosphorylation of RELA protein] (PMID 37769864)
- morroniside inhibits the reaction [Glucose results in decreased expression of ABCA1 mRNA] (PMID 34485530)
- morroniside inhibits the reaction [Glucose results in decreased expression of ABCA1 protein] (PMID 34485530)
- morroniside inhibits the reaction [Palmitic Acid results in decreased expression of ABCA1 mRNA] (PMID 34485530)
- morroniside inhibits the reaction [Palmitic Acid results in decreased expression of ABCA1 protein] (PMID 34485530)
- morroniside inhibits the reaction [Glucose results in decreased expression of ABCG1 mRNA] (PMID 34485530)
- morroniside inhibits the reaction [Glucose results in decreased expression of ABCG1 protein] (PMID 34485530)
- morroniside inhibits the reaction [Palmitic Acid results in decreased expression of ABCG1 mRNA] (PMID 34485530)
- morroniside inhibits the reaction [Palmitic Acid results in decreased expression of ABCG1 protein] (PMID 34485530)
- morroniside inhibits the reaction [Bleomycin results in increased expression of ACTA2 mRNA] (PMID 35279615)
- morroniside inhibits the reaction [Bleomycin results in increased expression of ACTA2 protein] (PMID 35279615)
- morroniside inhibits the reaction [Glucose results in decreased expression of APOE mRNA] (PMID 34485530)
- morroniside inhibits the reaction [Glucose results in decreased expression of APOE protein] (PMID 34485530)
- morroniside inhibits the reaction [Palmitic Acid results in decreased expression of APOE mRNA] (PMID 34485530)
- morroniside inhibits the reaction [Palmitic Acid results in decreased expression of APOE protein] (PMID 34485530)
- MTOR inhibits the reaction [morroniside results in increased expression of ATG13 protein] (PMID 35957534)
- MTOR inhibits the reaction [morroniside results in increased expression of BECN1 protein] (PMID 35957534)
- morroniside inhibits the reaction [IL1B protein results in increased expression of CASP1] (PMID 33022338)
- morroniside promotes the reaction [Lipopolysaccharides results in increased expression of HMOX1 protein] (PMID 34029560)
- morroniside results in increased expression of and results in increased phosphorylation of HMOX1 protein (PMID 34029560)
- SB 203580 inhibits the reaction [morroniside results in increased expression of IL10 mRNA] (PMID 34867417)
- morroniside inhibits the reaction [IL1B protein results in increased abundance of Dinoprostone] (PMID 33804203)
- morroniside inhibits the reaction [IL1B protein results in increased expression of MMP13] (PMID 33022338)
- morroniside inhibits the reaction [IL1B protein results in increased expression of MMP13 mRNA] (PMID 33804203)
- morroniside inhibits the reaction [IL1B protein results in increased expression of MMP13 protein] (PMID 33804203)
- morroniside inhibits the reaction [IL1B protein results in increased expression of MMP3 mRNA] (PMID 33804203)
- morroniside inhibits the reaction [IL1B protein results in increased expression of MMP3 protein] (PMID 33804203)
- morroniside inhibits the reaction [IL1B protein results in increased expression of NLRP3] (PMID 33022338)
- morroniside inhibits the reaction [IL1B protein results in increased expression of PTGS2 mRNA] (PMID 33804203)
- morroniside inhibits the reaction [IL1B protein results in increased expression of PTGS2 protein] (PMID 33804203)
- morroniside inhibits the reaction [IL1B protein results in increased expression of RELA protein] (PMID 33804203)
- morroniside inhibits the reaction [Lipopolysaccharides results in increased expression of IL1B mRNA] (PMID 35279615)
- morroniside inhibits the reaction [Lipopolysaccharides results in increased expression of IL6 mRNA] (PMID 35279615)
- morroniside binds to [TLR4 protein binds to LY96 protein] (PMID 34029560)
- morroniside inhibits the reaction [Lipopolysaccharides results in increased expression of MYD88 protein] (PMID 34029560)
- morroniside promotes the reaction [Lipopolysaccharides results in increased expression of and results in increased phosphorylation of and affects the localization of NFE2L2 protein] (PMID 34029560)
- morroniside results in increased expression of and results in increased phosphorylation of NFE2L2 protein (PMID 34029560)
- morroniside inhibits the reaction [Lipopolysaccharides results in increased expression of NOS2 mRNA] (PMID 34029560)
- morroniside inhibits the reaction [Lipopolysaccharides results in increased expression of NOS2 protein] (PMID 34029560)
- morroniside inhibits the reaction [Glucose results in decreased expression of NR1H2 mRNA] (PMID 34485530)
- morroniside inhibits the reaction [Glucose results in decreased expression of NR1H2 protein] (PMID 34485530)
- morroniside inhibits the reaction [Palmitic Acid results in decreased expression of NR1H2 mRNA] (PMID 34485530)
- morroniside inhibits the reaction [Palmitic Acid results in decreased expression of NR1H2 protein] (PMID 34485530)
- morroniside inhibits the reaction [Glucose results in decreased expression of PPARGC1A mRNA] (PMID 34485530)
- morroniside inhibits the reaction [Glucose results in decreased expression of PPARGC1A protein] (PMID 34485530)
- morroniside inhibits the reaction [Palmitic Acid results in decreased expression of PPARGC1A mRNA] (PMID 34485530)
- morroniside inhibits the reaction [Palmitic Acid results in decreased expression of PPARGC1A protein] (PMID 34485530)
- morroniside inhibits the reaction [Lipopolysaccharides results in increased expression of PTGS2 mRNA] (PMID 34029560)
- morroniside inhibits the reaction [Lipopolysaccharides results in increased expression of PTGS2 protein] (PMID 34029560)
- morroniside inhibits the reaction [Lipopolysaccharides results in increased expression of and results in increased phosphorylation of RELA protein] (PMID 35279615)
- morroniside inhibits the reaction [Lipopolysaccharides results in increased expression of and results in increased phosphorylation of STAT3 protein] (PMID 35279615)
- morroniside inhibits the reaction [Bleomycin results in increased expression of TGFB1 mRNA] (PMID 35279615)
- morroniside inhibits the reaction [Lipopolysaccharides binds to TLR4 protein] (PMID 34029560)
- morroniside inhibits the reaction [Lipopolysaccharides results in increased expression of TLR4 protein] (PMID 34029560)
- morroniside inhibits the reaction [Lipopolysaccharides results in increased expression of TNF mRNA] (PMID 35279615)

Effects on cell and tissue processes:
- morroniside results in increased autophagy, in Osteoblasts, Cell Line (PMID 35957534)
- [[morroniside results in increased expression of ATG13 protein] which results in increased autophagy] which results in increased osteoblast differentiation, in Osteoblasts, Cell Line (PMID 35957534)
- [[morroniside results in increased expression of BECN1 protein] which results in increased autophagy] which results in increased osteoblast differentiation, in Osteoblasts, Cell Line (PMID 35957534)
- MTOR affects the reaction [morroniside results in increased autophagy], in Osteoblasts (PMID 35957534)
- morroniside results in increased bone development, in Bone and Bones (PMID 35957534)
- morroniside results in increased bone mineralization, in Osteoblasts, Cell Line (PMID 35848187)
- morroniside inhibits the reaction [Hydrogen Peroxide results in increased cell death in response to hydrogen peroxide], in Brain, Microglia, Cell Line (PMID 28098360)
- morroniside results in increased cell population proliferation, in Osteoblasts, Cell Line (PMID 35848187)
- morroniside inhibits the reaction [[A protein affects cholesterol metabolic process] which results in increased abundance of Cholesterol], in Serum (PMID 37769864)
- morroniside inhibits the reaction [[A protein affects cholesterol metabolic process] which results in increased abundance of Cholesterol, LDL], in Serum (PMID 37769864)
- morroniside inhibits the reaction [A protein affects collagen fibril organization], in Kidney (PMID 37769864)
- morroniside inhibits the reaction [[A protein affects creatinine metabolic process] which results in increased abundance of Creatinine], in Serum (PMID 37769864)
- morroniside inhibits the reaction [Lipopolysaccharides results in increased cytokine production involved in inflammatory response], in RAW 264.7 Cells (PMID 35279615)
- morroniside inhibits the reaction [[A protein affects lipid metabolic process] which results in increased abundance of Lipids], in Kidney (PMID 37769864)
- morroniside results in increased microglial cell activation, in Cerebral Cortex, Microglia, Cells, Cultured (PMID 34867417)
- morroniside inhibits the reaction [[Lipopolysaccharides binds to TLR4 protein] which results in increased MyD88-dependent toll-like receptor 4 signaling pathway], in RAW 264.7 Cells (PMID 34029560)
- morroniside results in increased negative regulation of apoptotic process, in Chondrocytes (PMID 33022338)
- morroniside results in increased negative regulation of NIK/NF-kappaB signaling, in Chondrocytes (PMID 33022338)
- morroniside results in increased negative regulation of pyroptosis, in Chondrocytes (PMID 33022338)
- morroniside inhibits the reaction [[Lipopolysaccharides results in increased nitric oxide production involved in inflammatory response] which results in increased abundance of Nitric Oxide], in RAW 264.7 Cells (PMID 34029560)
- zinc protoporphyrin inhibits the reaction [morroniside inhibits the reaction [[Lipopolysaccharides results in increased nitric oxide production involved in inflammatory response] which results in increased abundance of Nitric Oxide]], in RAW 264.7 Cells (PMID 34029560)
- morroniside results in increased osteoblast differentiation, in Osteoblasts, Cell Line (PMID 35848187)
- morroniside results in decreased osteoclast differentiation, in Bone Marrow, Monocytes, Cells, Cultured (PMID 34638983)
- morroniside inhibits the reaction [Lipopolysaccharides results in increased phagocytosis], in RAW 264.7 Cells (PMID 34029560)
- morroniside results in increased positive regulation of chondrocyte proliferation, in Chondrocytes (PMID 33022338)
- morroniside inhibits the reaction [[Lipopolysaccharides results in increased positive regulation of cytokine production involved in inflammatory response] which results in increased expression of IL1B mRNA], in RAW 264.7 Cells (PMID 34029560)
- morroniside inhibits the reaction [[Lipopolysaccharides results in increased positive regulation of cytokine production involved in inflammatory response] which results in increased expression of TNF mRNA], in RAW 264.7 Cells (PMID 34029560)
- morroniside inhibits the reaction [[Lipopolysaccharides results in increased positive regulation of cytokine production involved in inflammatory response] which results in increased secretion of IL1B protein], in RAW 264.7 Cells (PMID 34029560)
- morroniside inhibits the reaction [[Lipopolysaccharides results in increased positive regulation of cytokine production involved in inflammatory response] which results in increased secretion of TNF protein], in RAW 264.7 Cells (PMID 34029560)
- zinc protoporphyrin inhibits the reaction [morroniside inhibits the reaction [[Lipopolysaccharides results in increased positive regulation of cytokine production involved in inflammatory response] which results in increased secretion of IL1B protein]], in RAW 264.7 Cells (PMID 34029560)
- zinc protoporphyrin inhibits the reaction [morroniside inhibits the reaction [[Lipopolysaccharides results in increased positive regulation of cytokine production involved in inflammatory response] which results in increased secretion of TNF protein]], in RAW 264.7 Cells (PMID 34029560)
- morroniside inhibits the reaction [[Lipopolysaccharides results in increased degradation of NFKBIA protein] which results in increased positive regulation of NIK/NF-kappaB signaling], in RAW 264.7 Cells (PMID 34029560)
- morroniside inhibits the reaction [[Lipopolysaccharides results in increased localization of RELA protein] which results in increased positive regulation of NIK/NF-kappaB signaling], in RAW 264.7 Cells (PMID 34029560)
- morroniside results in increased positive regulation of osteoblast differentiation, in Bone Marrow, Osteoblasts, Cells, Cultured (PMID 34638983)
- morroniside inhibits the reaction [[Lipopolysaccharides results in increased positive regulation of reactive oxygen species biosynthetic process] which results in increased abundance of Reactive Oxygen Species], in RAW 264.7 Cells (PMID 34029560)
- morroniside inhibits the reaction [IL1B protein results in increased production of molecular mediator involved in inflammatory response], in Chondrocytes (PMID 33804203)
- morroniside inhibits the reaction [[Lipopolysaccharides results in increased production of molecular mediator involved in inflammatory response] which results in increased abundance of Dinoprostone], in RAW 264.7 Cells (PMID 34029560)
- zinc protoporphyrin inhibits the reaction [morroniside inhibits the reaction [[Lipopolysaccharides results in increased production of molecular mediator involved in inflammatory response] which results in increased abundance of Dinoprostone]], in RAW 264.7 Cells (PMID 34029560)
- [morroniside affects reactive oxygen species metabolic process] which affects the abundance of Reactive Oxygen Species, in Kidney (PMID 20487222)
- morroniside inhibits the reaction [[Glucose affects regulation of cholesterol metabolic process] which results in increased abundance of Cholesterol], in Kidney Tubules, Epithelial Cells, Cell Line (PMID 34485530)
- morroniside inhibits the reaction [[Palmitic Acid affects regulation of cholesterol metabolic process] which results in increased abundance of Cholesterol], in Kidney Tubules, Epithelial Cells, Cell Line (PMID 34485530)
- PPARGC1A affects the reaction [morroniside inhibits the reaction [[Glucose affects regulation of cholesterol metabolic process] which results in increased abundance of Cholesterol]], in Kidney Tubules, Epithelial Cells, Cell Line (PMID 34485530)
- PPARGC1A affects the reaction [morroniside inhibits the reaction [[Palmitic Acid affects regulation of cholesterol metabolic process] which results in increased abundance of Cholesterol]], in Kidney Tubules, Epithelial Cells, Cell Line (PMID 34485530)
- morroniside inhibits the reaction [[Glucose affects regulation of triglyceride metabolic process] which results in increased abundance of Triglycerides], in Kidney Tubules, Epithelial Cells, Cell Line (PMID 34485530)
- morroniside inhibits the reaction [[Palmitic Acid affects regulation of triglyceride metabolic process] which results in increased abundance of Triglycerides], in Kidney Tubules, Epithelial Cells, Cell Line (PMID 34485530)
- morroniside inhibits the reaction [[A protein affects triglyceride metabolic process] which results in increased abundance of Triglycerides], in Serum (PMID 37769864)
